mep1a.2 (ZFIN:ZDB-GENE-041001-208)
Organism: Danio rerio
Type: Gene Ontology causal activity model

Annotated activities:
- mep1a.2 acts causally upstream of or within positive regulation of angiogenesis [mutant phenotype: PMID 20098618]